Pentose and Glucuronate Interconversions in Escherichia coli O55:H7 str. CB9615
Subsystem of iG2583_1286, a genome-scale metabolic model of Escherichia coli O55:H7 str. CB9615. It holds 4 reactions and 3 genes.

reaction | equation | compartment | EC | gene rule | PMID
D-arabinitol transport in via proton symporter | D-Arabitol [extracellular space] + H+ [extracellular space] => D-Arabitol [cytosol] + H+ [cytosol] | several | - | rbtT | -
D-arabitol dehydrogenase | D-Arabitol + NAD+ <=> H+ + NADH + D-Xylulose | cytosol | 1.1.1.11 | G2583_2617 | -
Ribitol transport in via proton symporter | H+ [extracellular space] + Ribitol [extracellular space] => H+ [cytosol] + Ribitol [cytosol] | several | - | rbtT | -
Ribitol dehydrogenase | NAD+ + Ribitol <=> H+ + NADH + D-Ribulose | cytosol | 1.1.1.56 | G2583_2620 | -

Genes: G2583_2617, rbtT, G2583_2620